EC 2.5.1.6: methionine adenosyltransferase (BRENDA) (part 4 of 6)
Reaction: ATP + L-methionine + H2O = phosphate + diphosphate + S-adenosyl-L-methionine

Luo, Y.; Yuan, Z.; Luo, G.; Zhao, F. Expression of secreted His-tagged S-adenosylmethionine synthetase in the methylotrophic yeast Pichia pastoris and its characterization, one-step purification, and immobilization (2008), Biotechnol. Prog., 24, 214-220.
Organisms: Saccharomyces cerevisiae
Protein: SAM2 (P19358)
Substrates and products: ATP + L-methionine + H2O -> phosphate + diphosphate + S-adenosyl-L-methionine
Cofactors: ATP
Metals and ions: Mg2+, H2PO4-, NH4-, and NO3- have no significant effect on enzyme activity at 5 mM
Inhibitors (-): AMP (causes complete inactivation of the enzyme); ATP (causes complete inactivation of the enzyme); Ba2+ (70.70% residual activity at 5 mM); Br- (93.33% residual activity at 5 mM); Ca2+ (86.36% residual activity at 5 mM); CH3COO- (92.25% residual activity at 5 mM); Cl- (85.27% residual activity at 5 mM); Cu2+ (25.74% residual activity at 5 mM); F- (88.84% residual activity at 5 mM); Fe2+ (59.22% residual activity at 5 mM); GSH (causes complete inactivation of the enzyme); I- (87.91% residual activity at 5 mM); K+ (85.27% residual activity at 5 mM); Li+ (81.40% residual activity at 5 mM); Mn2+ (73.49% residual activity at 5 mM); no effect on activity at 0.1 mM Ni2+; Na+ (80.16% residual activity at 5 mM); Zn2+ (22.17% residual activity at 5 mM)
KM: 0.527 mM for L-methionine (at pH 8.0 and 35°C); 0.631 mM for ATP (at pH 8.0 and 35°C)
Specific activity: 6.42 µmol/min/mg (crude extract, at 35°C); 23.83 µmol/min/mg (after 3.71fold purification, at 35°C)
pH optimum: 8.5
Temperature optimum: 35 °C
pH stability: 7.5-9 (the activity of the enzyme is decreased above pH 9.0 and is inactive at pH below 7.5)
Thermal stability: 30-40 °C (enzyme activity is significantly reduced at temperatures below 30°C or above 40°C)
Stability: the Ni2+-IDA agarose-immobilized synthetase exhibits 40.4% of the free enzyme activity
Cloning: expressed in Pichia pastoris
Purification: Ni2+-IDA agarose column chromatography
Names used: ATP: L-methionine S-adenosyltransferase; S-adenosylmethionine synthetase; SAM synthetase

Ho, P.; Kong, K.F.; Chan, Y.H.; Tsang, J.S.; Wong, J.T. An unusual S-adenosylmethionine synthetase gene from dinoflagellate is methylated (2007), BMC Mol. Biol., 8, 87.
Organisms: Crypthecodinium cohnii
Protein: Biecheler 1649
Substrates and products: ATP + L-methionine + H2O -> phosphate + diphosphate + S-adenosyl-L-methionine; ATP + L-methionine + H2O -> Biecheler 1649 phosphate + diphosphate + S-adenosyl-L-methionine
Cofactors: ATP
Inhibitors (-): 5-azacytidine 0.2 mM leads to significant reduction of AdoMetS protein expression; L-ethionine 1.2 mM leads to significant reduction of AdoMetS protein expression
Molecular weight: 50500 calculated from amino acid sequence
pI: calculated from amino acid sequence 6.25
Cloning: expressed in Escherichia coli strain SG10039
Purification: Ni-NTA column chromatography
Names used: AdoMet synthease; AdoMetS; S-adenosylmethionine synthetase

Delgado, M.; Perez-Miguelsanz, J.; Garrido, F.; Rodriguez-Tarduchy, G.; Perez-Sala, D.; Pajares, M.A. Early effects of copper accumulation on methionine metabolism (2008), Cell. Mol. Life Sci., 65, 2080-2090.
Organisms: Rattus norvegicus
Protein: Mat1a (P13444), Mat2a (P18298)
Substrates and products: ATP + L-methionine + H2O -> phosphate + diphosphate + S-adenosyl-L-methionine
Cofactors: ATP
Activators (+): L-methionine (17% increase is observed at 60 mM L-methionine); L-methionine (17% increase of activity is observed at 60 mM L-methionine)
Inhibitors (-): Cu2+ (isozyme subunit MATalpha2 is inhibited by 0.25 mM Cu2+ in the presence or absence of dithiothreitol, strong reduction in MAT2B gene expression induced by Cu2+ (60%), copper effects can only be prevented by buthionine sulfoximine, whereas N-acetylcysteine and neocuproine are ineffective); L-methionine (30% reduction in total activity is detected at 5 mM L-methionine; 30% reduction in total activity is detected at 5 mM L-methionine; 30% reduction in total activity is detected at 5 mM L-methionine)
IC50: 0.287 mM for Cu2+ (isozyme subunit MATalpha2, in the absence of dithiothreitol); 0.748 mM for Cu2+ (isozyme subunit MATalpha2, in the presence of dithiothreitol)
Localisation: cytosol
Source tissue: liver
Subunits: dimer (isozyme MAT III); tetramer (isozyme MAT I); tetramer (isozyme MAT II)
Molecular weight: 110000 Da (isozyme MAT III, gel filtration); 200000 Da (isozyme MAT I, gel filtration); 200000 Da (isozyme MAT II, gel filtration)
Renaturation: dithiothreitol-refolding in the presence or absence of 250 mM CuSO4
Names used: MAT I (isozyme); MAT II (isozyme); MAT III (isozyme)

Kutty, G.; Hernandez-Novoa, B.; Czapiga, M.; Kovacs, J.A. Pneumocystis encodes a functional S-adenosylmethionine synthetase gene (2008), Eukaryot. Cell, 7, 258-267.
Organisms: Pneumocystis carinii, Pneumocystis jirovecii, Pneumocystis murina
Protein: Sam1 (B0YIL6) [Pneumocystis carinii]; Sam1 (B0YIL4) [Pneumocystis jirovecii]; Sam1 (B0YIL2) [Pneumocystis murina]
Substrates and products: ATP + L-methionine + H2O -> phosphate + diphosphate + S-adenosyl-L-methionine [Pneumocystis jirovecii, Pneumocystis murina, Pneumocystis carinii]
Cofactors: ATP [Pneumocystis jirovecii, Pneumocystis murina, Pneumocystis carinii]
Molecular weight: 45000 SDS-PAGE [Pneumocystis jirovecii, Pneumocystis murina, Pneumocystis carinii]
Cloning: expressed in Escherichia coli strain BL21(DE3) RIL [Pneumocystis jirovecii, Pneumocystis murina, Pneumocystis carinii]
Renaturation: in 50 mM Tris-HCl (pH 8.0), 10 mM MgSO4, and 10 mM dithiothreitol [Pneumocystis jirovecii, Pneumocystis murina, Pneumocystis carinii]
Names used: AdoMet synthetase [Pneumocystis jirovecii, Pneumocystis murina, Pneumocystis carinii]; S-adenosylmethionine synthetase [Pneumocystis jirovecii, Pneumocystis murina, Pneumocystis carinii]

Chen, H.; Xia, M.; Lin, M.; Yang, H.; Kuhlenkamp, J.; Li, T.; Sodir, N.M.; Chen, Y.H.; Josef-Lenz, H.; Laird, P.W.; Clarke, S.; Mato, J.M.; Lu, S.C. Role of methionine adenosyltransferase 2A and S-adenosylmethionine in mitogen-induced growth of human colon cancer cells (2007), Gastroenterology, 133, 207-218.
Organisms: Homo sapiens, Mus musculus
Protein: Hspa8 (Q3TH56) [Mus musculus]
Substrates and products: ATP + L-methionine + H2O -> phosphate + diphosphate + S-adenosyl-L-methionine [Homo sapiens, Mus musculus]
Cofactors: ATP [Homo sapiens, Mus musculus]
Activators (+): Epidermal growth factor (100 ng/ml upregulates MAT2A (but not MAT2beta) expression) [Homo sapiens, Mus musculus]; insulin-like growth factor 1 (100 ng/ml upregulates MAT2A (but not MAT2beta) expression) [Homo sapiens, Mus musculus]; leptin (100 ng/ml upregulates MAT2A (but not MAT2beta) expression) [Homo sapiens, Mus musculus]
Inhibitors (-): methylthioadenosine (1 mM downregulates MAT2A expression) [Mus musculus]; S-adenosylmethionine (5 mM downregulates MAT2A expression) [Mus musculus]
Source tissue: hepatoma cell [Homo sapiens]; HT-29 cell [Homo sapiens]; RKO cell [Homo sapiens]
Names used: MAT2A [Homo sapiens, Mus musculus]; methionine adenosyltransferase 2A [Homo sapiens, Mus musculus]

Yang, H.; Ara, A.I.; Magilnick, N.; Xia, M.; Ramani, K.; Chen, H.; Lee, T.D.; Mato, J.M.; Lu, S.C. Expression pattern, regulation, and functions of methionine adenosyltransferase 2beta splicing variants in hepatoma cells (2008), Gastroenterology, 134, 281-291.
Organisms: Homo sapiens
Substrates and products: ATP + L-methionine + H2O -> phosphate + diphosphate + S-adenosyl-L-methionine
Cofactors: ATP
Activators (+): Tumor necrosis factor alpha (induces expression of variant 1 (but not variant 2) MAT2beta)
Source tissue: adrenal gland (mainly MAT2beta variant 1); brain (mainly MAT2beta variant 1); heart (mainly MAT2beta variant 2); hepatoma cell; kidney (MAT2beta variant 1 and 2); liver (mainly MAT2beta variant 1); lung (mainly MAT2beta variant 1); almost no expression of MAT2beta variant 1 or 2 in bone marrow, trachea, salivary gland, uterus, adult liver, and placenta; prostate gland (mainly MAT2beta variant 1); skeletal muscle (mainly MAT2beta variant 2); spinal cord (mainly MAT2beta variant 1); testis (mainly MAT2beta variant 2); thymus (MAT2beta variant 1 and 2); thyroid gland (mainly MAT2beta variant 1)
Cloning: expressed in Hep-G2 cells, HuH-7 cells, and HCC cells
Names used: MAT2beta (regulatory subunit); methionine adenosyltransferase 2beta

Garcia-Estrada, C.; Perez-Pertejo, Y.; Ordonez, D.; Balana-Fouce, R.; Reguera, R.M. Analysis of genetic elements regulating the methionine adenosyltransferase gene in Leishmania infantum (2007), Gene, 389, 163-173.
Organisms: Leishmania infantum, Leishmania infantum LEM75
Substrates and products: ATP + L-methionine + H2O -> phosphate + diphosphate + S-adenosyl-L-methionine [Leishmania infantum, Leishmania infantum LEM75]
Cofactors: ATP [Leishmania infantum]
Activators (+): cycloheximide (cycloheximide inhibition of protein synthesis increases isozyme MAT2 mRNA level in the logarithmic phase only, an indication that the gene is regulated in promastigotes at the posttranscriptional level by protein factors that targets the transcript for degradation) [Leishmania infantum]
Source tissue: promastigote [Leishmania infantum]
Names used: MAT2 [Leishmania infantum]; S-adenosyl-Lmethionine synthetase [Leishmania infantum]

Ramani, K.; Yang, H.; Xia, M.; Ara, A.I.; Mato, J.M.; Lu, S.C. Leptins mitogenic effect in human liver cancer cells requires induction of both methionine adenosyltransferase 2A and 2beta (2008), Hepatology, 47, 521-531.
Organisms: Homo sapiens
Substrates and products: ATP + L-methionine + H2O -> phosphate + diphosphate + S-adenosyl-L-methionine
Cofactors: ATP
Activators (+): leptin (induces the expression of MAT2A and MAT2beta)
Inhibitors (-): methylthioadenosine (lowers expression of MAT2A and MAT2beta); S-adenosylmethionine (lowers expression of MAT2A and MAT2beta)
Source tissue: Hep-G2 cell; hepatocarcinoma cell; hepatocyte
Names used: MAT2A (part of the catalytic subunit); MAT2beta (regulatory subunit); methionine adenosyltransferase 2A; methionine adenosyltransferase 2beta

Rodriguez, J.L.; Boukaba, A.; Sandoval, J.; Georgieva, E.I.; Latasa, M.U.; Garcia-Trevijano, E.R.; Serviddio, G.; Nakamura, T.; Avila, M.A.; Sastre, J.; Torres, L.; Mato, J.M.; Lopez-Rodas, G. Transcription of the MAT2A gene, coding for methionine adenosyltransferase, is up-regulated by E2F and Sp1 at a chromatin level during proliferation of liver cells (2007), Int. J. Biochem. Cell Biol., 39, 842-850.
Organisms: Rattus norvegicus
Protein: Mat2a (P18298)
Substrates and products: ATP + L-methionine + H2O -> phosphate + diphosphate + S-adenosyl-L-methionine
Cofactors: ATP
Activators (+): E2F1 (present continually in the MAT2A promoter during liver regeneration); E2F3 (present continually in the MAT2A promoter during liver regeneration); E2F4 (present continually in the MAT2A promoter during liver regeneration); Sp1 (binding of Sp1 to the MAT2A promoter is essential for the transcriptional up-regulation of the gene)
Source tissue: hepatocyte (adult quiescent hepatocyte); liver
Names used: MAT II (isozyme)

Zhang, J.G.; Wang, X.D.; Zhang, J.N.; Wei, D.Z. Oxygen vectors used for S-adenosylmethionine production in recombinant Pichia pastoris with sorbitol as supplemental carbon source (2008), J. Biosci. Bioeng., 105, 335-340.
Organisms: Saccharomyces cerevisiae
Protein: SAM2 (P19358)
Substrates and products: ATP + L-methionine + H2O -> phosphate + diphosphate + S-adenosyl-L-methionine
Cofactors: ATP
Activators (+): methanol (53.26% increased yield of S-adenosyl-L-methionine at 1.0% methanol); no significant effect in the presence of n-dodecane; n-heptane (53.26% increased yield of S-adenosyl-L-methionine at 1.0% n-heptane); sorbitol (53.26% increased yield of S-adenosyl-L-methionine at 1.2% sorbitol)
Cloning: expressed in Pichia pastoris
Names used: SAM synthetase

Zheng, S.; Shuman, S.; Schwer, B. Sinefungin resistance of Saccharomyces cerevisiae arising from Sam3 mutations that inactivate the AdoMet transporter or from increased expression of AdoMet synthase plus mRNA cap guanine-N7 methyltransferase (2007), Nucleic Acids Res., 35, 6895-6903.
Organisms: Saccharomyces cerevisiae W303
Substrates and products: ATP + L-methionine + H2O -> phosphate + diphosphate + S-adenosyl-L-methionine
Cofactors: ATP
Inhibitors (-): overexpression of yeast AdoMet synthase plus cap guanine-N7 methyltransferase affords greater resistance to sinefungin than either enzyme alone
Names used: AdoMet synthase

Roeder, S.; Dreschler, K.; Wirtz, M.; Cristescu, S.M.; van Harren, F.J.; Hell, R.; Piechulla, B. SAM levels, gene expression of SAM synthetase, methionine synthase and ACC oxidase, and ethylene emission from N. suaveolens flowers (2009), Plant Mol. Biol., 70, 535-546.
Organisms: Nicotiana suaveolens
Protein: Q069K3
Source tissue: flower (maximum mRNA accumulation is attained in the evening)

Markham, G.D.; Takusagawa, F.; Dijulio, A.M.; Bock, C.W. An investigation of the catalytic mechanism of S-adenosylmethionine synthetase by QM/MM calculations (2009), Arch. Biochem. Biophys., 492, 82-92.
Organisms: Escherichia coli
Protein: metK (P0A817)
Reaction and mechanism: ATP + L-methionine + H2O = phosphate + diphosphate + S-adenosyl-L-methionine (catalysis of a SN2 reaction through hydrogen bonding of the liberated oxygen-5' to the histidine, charge neutralization by the two Mg2+ ions, and stabilization of the product sulfonium cation through a close, non-bonded, contact between the sulfur and the ribose oxygen-4')
Crystal structure: quantum mechanical/molecular mechanical calculations, exploiting structures of the active crystalline enzyme, based on PDB files 1P7L and 1RG9
Cloning: expression in Escherichia coli

Garrido, F.; Alfonso, C.; Taylor, J.C.; Markham, G.D.; Pajares, M.A. Subunit association as the stabilizing determinant for archaeal methionine adenosyltransferases (2009), Biochim. Biophys. Acta, 1794, 1082-1090.
Organisms: Methanocaldococcus jannaschii
Protein: mat (Q58605)
Substrates and products: ATP + L-methionine + H2O -> phosphate + diphosphate + S-adenosyl-L-methionine
KM: 0.1 mM for ATP (mutant W387F/Y170W, 55°C); 0.1 mM for ATP (mutant W387F/Y226W, 55°C); 0.11 mM for ATP (mutant W387F, 55°C); 0.11 mM for ATP (mutant W387F/Y371W, 55°C); 0.11 mM for ATP (mutant W387F/Y72W, 55°C); 0.13 mM for ATP (mutant W387F/Y120W, 55°C); 0.13 mM for L-methionine (mutant W387F/Y323W, 55°C); 0.13 mM for L-methionine (mutant W387F/Y72W, 55°C); 0.18 mM for ATP (mutant W387F/Y49W, 55°C); 0.19 mM for ATP (mutant W387F/Y255W, 55°C); 0.19 mM for ATP (wild-type, 55°C); 0.2 mM for ATP (mutant W387F/Y233W, 55°C); 0.2 mM for ATP (mutant W387F/Y267W, 55°C); 0.21 mM for ATP (mutant W387F/Y85W, 55°C); 0.22 mM for ATP (mutant W387F/Y323W, 55°C); 0.22 mM for ATP (mutant W387F/Y344W, 55°C); 0.24 mM for ATP (mutant W387F/Y273W, 55°C); 0.25 mM for L-methionine (mutant W387F/Y371W, 55°C); 0.3 mM for L-methionine (mutant W387F/Y226W, 55°C); 0.3 mM for L-methionine (mutant W387F/Y273W, 55°C); 0.31 mM for L-methionine (mutant W387F, 55°C); 0.31 mM for L-methionine (wild-type, 55°C); 0.33 mM for L-methionine (mutant W387F/Y344W, 55°C); 0.45 mM for L-methionine (mutant W387F/Y267W, 55°C); 0.47 mM for L-methionine (mutant W387F/Y233W, 55°C); 0.5 mM for L-methionine (mutant W387F/Y255W, 55°C); 0.54 mM for L-methionine (mutant W387F/Y120W, 55°C); 0.57 mM for L-methionine (mutant W387F/Y85W, 55°C); 0.66 mM for L-methionine (mutant W387F/Y49W, 55°C); 1 mM for L-methionine (mutant W387F/Y170W, 55°C)
kcat: 1 s-1 for L-methionine (mutant W387F/Y49W, 55°C); 1.46 s-1 for L-methionine (wild-type, 55°C); 1.54 s-1 for L-methionine (mutant W387F/Y273W, 55°C); 1.62 s-1 for L-methionine (mutant W387F/Y323W, 55°C); 1.62 s-1 for L-methionine (mutant W387F/Y72W, 55°C); 1.85 s-1 for L-methionine (mutant W387F, 55°C); 2.31 s-1 for L-methionine (mutant W387F/Y267W, 55°C); 2.39 s-1 for L-methionine (mutant W387F/Y170W, 55°C); 2.39 s-1 for L-methionine (mutant W387F/Y255W, 55°C); 2.77 s-1 for L-methionine (mutant W387F/Y85W, 55°C); 2.85 s-1 for L-methionine (mutant W387F/Y344W, 55°C); 3.31 s-1 for L-methionine (mutant W387F/Y120W, 55°C); 4 s-1 for L-methionine (mutant W387F/Y371W, 55°C); 5.08 s-1 for L-methionine (mutant W387F/Y226W, 55°C); 7.24 s-1 for L-methionine (mutant W387F/Y233W, 55°C)
Variants: W387F (kinetic data); W387F/Y120W (kinetic data); W387F/Y170W (kinetic data); W387F/Y226W (kinetic data); W387F/Y233W (4.9fold increase in kcat value. Mutant shows three transitions in urea titration curve, contrary to two transitions of wild-type); W387F/Y255W (fluorescence intensity reduced to 18% of wild-type); W387F/Y267W (kinetic data); W387F/Y273W (kinetic data); W387F/Y323W (kinetic data); W387F/Y344W (kinetic data); W387F/Y371W (shows one transition in urea titration curve, contrary to two transitions of wild-type); W387F/Y49W (decrease in kcat value by 32%); W387F/Y72W (kinetic data); W387F/Y85W (kinetic data)
Subunits: high stability of Methanococcus jannaschii enzyme derives largely from a tight association of its subunits in the dimer. The least stable structural elements are the C-terminal ends of beta-strands E2 and E6, and the N-terminus of E3
Crystal structure: construction of a 3D-homology model. This model predicts preservation of the chain topology and three-domain organization typical of this family, locates the least stable structural elements at the flat contact surface between monomers, and shows that alterations in all three domains are required for dimer dissociation

Sakajiri, T.; Asano, K.; Hirooka, S.; Tashiro, K.; Misumi, O.; Fujiwara, T.; Kuroiwa, T. Microarray analysis reveals S-adenosylmethionine (SAM) synthetase involvement in salt tolerance of Cyanidioschyzon merolae (2008), Cytologia, 73, 341-348.
Organisms: Cyanidioschyzon merolae
Expression: S-adenosylmethionine synthase is one of the genes highly expressed under salt stress. Expression increases to 4.5fold after 2 h and to 5.8fold after 24 h of salt stress (up-regulated)

Reytor, E.; Perez-Miguelsanz, J.; Alvarez, L.; Perez-Sala, D.; Pajares, M.A. Conformational signals in the C-terminal domain of methionine adenosyltransferase I/III determine its nucleocytoplasmic distribution (2009), FASEB J., 23, 3347-3360.
Organisms: Rattus norvegicus
Localisation: cytoplasm (isoform MAT I, presence of two partially overlapping areas at the C-terminal end of the protein involved both in cytoplasmic retention and nuclear localization); nucleus (isoform MAT I, in extrahepatic tissues, the protein colocalizes with nuclear matrix markers. Presence of two partially overlapping areas at the C-terminal end of the protein involved both in cytoplasmic retention and nuclear localization. Neither nuclear localization nor matrix binding requires activity. Nuclear accumulation of the active enzyme only correlates with histone H3K27 trimethylation among the epigenetic modifications evaluated)
Variants: F251D (inactive, but displays correct nuclear localization and matrix binding)
Subunits: monomer (in nuclear fractions, presence of active tetramers and monomers); tetramer (in nuclear fractions, presence of active tetramers and monomers)

Vazquez-Chantada, M.; Ariz, U.; Varela-Rey, M.; Embade, N.; Martinez-Lopez, N.; Fernandez-Ramos, D.; Gomez-Santos, L.; Lamas, S.; Lu, S.C.; Martinez-Chantar, M.L.; Mato, J.M. Evidence for LKB1/AMP-activated protein kinase/endothelial nitric oxide synthase cascade regulated by hepatocyte growth factor, S-adenosylmethionine, and nitric oxide in hepatocyte proliferation (2009), Hepatology, 49, 608-617.
Organisms: Homo sapiens
Source tissue: liver (expression of isoform MAT1A in the adult liver. During hepatic de-differentiation, the switch between MAT1A and MAT2A coincides with an increase in HuR and AUF1 expression. S-adenosylmethionine treatment alters this homeostasis by shifting the balance of AUF1 and methyl-HuR/HuR. Similar temporal distribution and functional link between HuR, methyl-HuR, AUF1, and MAT1A and MAT2A during fetal liver development)

Ramani, K.; Yang, H.; Kuhlenkamp, J.; Tomasi, L.; Tsukamoto, H.; Mato, J.M.; Lu, S.C. Changes in the expression of methionine adenosyltransferase genes and S-adenosylmethionine homeostasis during hepatic stellate cell activation (2010), Hepatology, 51, 986-995.
Organisms: Homo sapiens, Rattus norvegicus
Function: physiological function (MAT2A or MAT2beta silencing results in decreased collagen and alpha-smooth muscle actin expression and cell growth and increased apoptosis. MAT2A knockdown decreases intracellular S-adenosylmethionine levels in LX-2 cells. Activation of extracellular signal-regulated kinase and phosphatidylinositol-3-kinase signaling in LX-2 cells requires the expression of MAT2 but not that of MAT2A) [Homo sapiens]; physiological function (MAT2A silencing in primary heaptic stellate cells results in decreased collagen and alpha-smooth muscle actin expression and cell growth and increased apoptosis) [Rattus norvegicus]
Source tissue: liver [Homo sapiens, Rattus norvegicus]; LX-2 cell [Homo sapiens]; stellate cell (isoforms MAT2AandMAT2beta are induced in culture-activated primary hepatic stellate cells and hepatic stellate cells from 10-day bile duct ligated rat livers. Hepatic stellate cell activation leads to a decline in intracellular S-adenosylmethionine and methyhthioadenosine levels, a drop in the S-adenosylmethionine/S-adenosylhomocysteine ratio, and global DNA hypomethylation. The decrease in S-adenosylmethionen levels is associated with lower MATII activity during activation) [Rattus norvegicus]

Oh, T.J.; Niraula, N.P.; Liou, K.; Sohng, J.K. Identification of the duplicated genes for S-adenosyl-L-methionine synthetase (metK1-sp and metK2-sp) in Streptomyces peucetius var. caesius ATCC 27952 (2010), J. Appl. Microbiol., 109, 398-407.
Organisms: Streptomyces peucetius
Protein: Q05H71, Q05H72 (Q05H71: isoform MetK2; strain ATCC 27952; Q05H72: isoform MetK1; strain ATCC 27952)
Substrates and products: ATP + L-methionine + H2O -> phosphate + diphosphate + S-adenosyl-L-methionine
Function: physiological function (doxorubicin production by the metK1-sp-deleted mutant is reduced)
Expression: down-regulated (transcripts for the isoform metK1-sp are repressed as Streptomyces cells enter the decline phase); up-regulated (transcripts for the isoform metK1-sp are induced as Streptomyces cells enter the decline phase)
Subunits: x * 43000, SDS-PAGE and calculated
Molecular weight: 43000 Da (x * 43000, SDS-PAGE and calculated)
Purification: recombinant protein

Sabaty, M.; Adryanczyk, G.; Roustan, C.; Cuine, S.; Lamouroux, C.; Pignol, D. Coproporphyrin excretion and low thiol levels caused by point mutation in the Rhodobacter sphaeroides S-adenosylmethionine synthetase gene (2010), J. Bacteriol., 192, 1238-1248.
Organisms: Cereibacter sphaeroides
Protein: C8ZLJ7
Variants: H145Y (spontaneous mutant, excretes a large amount of a red compound identified as coproporphyrin III. The mutant is able to grow under phototrophic conditions but has low levels of intracellular cysteine and glutathione and overexpresses the cysteine synthase CysK. The wild-type phenotype is restored when the gene metK encoding SAM synthetase is supplied in trans. The mutation is responsible for a 70% decrease in intracellular SAM content which probably affects the activities of numerous SAM-dependent enzymes such as coproporphyrinogen oxidase, uroporphyrinogen III methyltransferase, and molybdenum cofactor biosynthesis protein A)

Hu, H.; Qian, J.; Chu, J.; Wang, Y.; Zhuang, Y.; Zhang, S. DNA shuffling of methionine adenosyltransferase gene leads to improved S-adenosyl-L-methionine production in Pichia pastoris (2009), J. Biotechnol., 141, 97-103.
Organisms: Escherichia coli, Saccharomyces cerevisiae, Streptomyces spectabilis
Protein: metK (P0A817) [Escherichia coli]; SAM2 (P19358) [Saccharomyces cerevisiae]
Variants: recombination of MAT genes from Escherichia coli, Saccharomyces cerevisiae, and Streptomyces spectabilis by DNA shuffling and transformation into Pichia pastoris. In the two best recombinant strains, the MAT activities are respectively 201% and 65% higher than the recombinant strains containing the starting MAT genes, and the SAM concentration increases by 103% and 65%, respectively. A 6.14 g/l of SAM production is reached in a 500 l bioreactor with the best recombinant strain [Saccharomyces cerevisiae, Escherichia coli]; recombination of MAT genes from Escherichia coli, Saccharomyces cerevisiae, and Streptomyces spectabilis by DNA shuffling and transformation into Pichia pastoris. In the two best recombinant strains, the MAT activities are respectively 201% and 65% higher than the recombinant strains containing the starting MAT genes, and the SAM concentration increases by 103% and 65%, respectively. The K18R mutation of Streptomyces spectabilis probably result in the increased activity of the best MAT. A 6.14 g/l of SAM production is reached in a 500 l bioreactor with the best recombinant strain [Streptomyces spectabilis]
Application: synthesis (recombination of MAT genes from Escherichia coli, Saccharomyces cerevisiae, and Streptomyces spectabilis by DNA shuffling and transformation into Pichia pastoris. In the two best recombinant strains, the MAT activities are respectively 201% and 65% higher than the recombinant strains containing the starting MAT genes, and the SAM concentration increases by 103% and 65%, respectively. A 6.14 g/l of SAM production is reached in a 500 l bioreactor with the best recombinant strain) [Saccharomyces cerevisiae, Escherichia coli]; synthesis (recombination of MAT genes from Escherichia coli, Saccharomyces cerevisiae, and Streptomyces spectabilis by DNA shuffling and transformation into Pichia pastoris. In the two best recombinant strains, the MAT activities are respectively 201% and 65% higher than the recombinant strains containing the starting MAT genes, and the SAM concentration increases by 103% and 65%, respectively. The K18R mutation of Streptomyces spectabilis probably result in the increased activity of the best MAT. A 6.14 g/l of SAM production is reached in a 500 l bioreactor with the best recombinant strain) [Streptomyces spectabilis]

Taylor, J.C.; Bock, C.W.; Takusagawa, F.; Markham, G.D. Discovery of novel types of inhibitors of S-adenosylmethionine synthesis by virtual screening (2009), J. Med. Chem., 52, 5967-5973.
Organisms: Escherichia coli
Protein: metK (P0A817)
Inhibitors (-): 1-(3-(2-ethoxyphenyl)ureidoacetyl)-4-(2-methyl-5-nitrophenyl)semicarbazide (binding to adenosyl region of the active site); 1-(4-chloro-2-nitrophenyl)-3-(4-sulfamoylphenyl)-urea (binding to adenosyl region of the active site)
IC50: 0.0000019 mM for 1-(3-(2-ethoxyphenyl)ureidoacetyl)-4-(2-methyl-5-nitrophenyl)semicarbazide (pH 8.0, 25°C); 0.0000069 mM for 1-(4-chloro-2-nitrophenyl)-3-(4-sulfamoylphenyl)-urea (pH 8.0, 25°C)

Brosnan, J.T.; Wijekoon, E.P.; Warford-Woolgar, L.; Trottier, N.L.; Brosnan, M.E.; Brunton, J.A.; Bertolo, R.F. Creatine synthesis is a major metabolic process in neonatal piglets and has important implications for amino acid metabolism and methyl balance (2009), J. Nutr., 139, 1292-1297.
Organisms: Sus scrofa
Protein: 7 to 8-d-old piglets, milk from lactating sows
Specific activity: 0.001 µmol/min/mg (brain); 0.0011 µmol/min/mg (muscle); 0.0041 µmol/min/mg (pancreas); 0.0042 µmol/min/mg (intestine); 0.0061 µmol/min/mg (kidney); 0.0431 µmol/min/mg (liver)
Source tissue: blood; blood plasma; brain; kidney; liver; milk; pancreas; skeletal muscle; small intestine; stomach
pH optimum: 7 (assay at)
Names used: MAT; methionine adenosyltransferase

Fang, Q.; Yin, J.; Li, F.; Zhang, J.; Watford, M. Characterization of methionine adenosyltransferase 2beta gene expression in skeletal muscle and subcutaneous adipose tissue from obese and lean pigs (2010), Mol. Biol. Rep., 37, 2517-2524.
Organisms: Sus scrofa
Protein: MAT2beta (B7SU41) (subunit MAT2beta)
Source tissue: adipose tissue (both subcutaneous fat content and intramusclular fat content are higher in obese than in lean pigs. MAT2beta mRNA abundance is lower in both subcutaneous adipose tissue and skeletal muscle in obese pigs compared with lean pigs); adipose tissue (regulatory subunit MAT2beta is expressed at a higher level in liver and duodenum, followed by the stomach, fat and longissinus dorsi muscle); duodenum (regulatory subunit MAT2beta is expressed at a higher level in liver and duodenum, followed by the stomach, fat and longissinus dorsi muscle); liver (regulatory subunit MAT2beta is expressed at a higher level in liver and duodenum, followed by the stomach, fat and longissinus dorsi muscle); longissimus dorsi (regulatory subunit MAT2beta is expressed at a higher level in liver and duodenum, followed by the stomach, fat and longissinus dorsi muscle. MAT2beta mRNA abundance is lower in both subcutaneous adipose tissue and skeletal muscle in obese pigs compared with lean pigs. MAT II beta protein content is lower in skeletal muscle in obese than in lean pigs); stomach (regulatory subunit MAT2beta is expressed at a higher level in liver and duodenum, followed by the stomach, fat and longissinus dorsi muscle)
Subunits: x * 37640, calculated
Molecular weight: 37640 Da (x * 37640, calculated)
pI: 7.2 (calculated)
Cloning: subunit MAT2beta

Qi, Y.; Ma, L.; Wang, F.; Liu, W. Overexpression of S-adenosylmethionine synthetase promote polyamine biosynthesis in transgenic tobacco (2009), Plant Physiol. Commun., 45, 791-793.
Organisms: Suaeda salsa
Variants: overexpression in Nicotiana tabacum using Agrobacterium tumefaciens-mediated transformation results in active SAMS2 and accumulation of soluble polyamines
Cloning: expression in Nicotiana tabacum
Names used: SAMS2

Zhou, J.; Chu, J.; Wang, Y.; Zhang, S.; Zhuang, Y.; Yuan, Z. Purification and properties of Saccharomyces cerevisiae S-adenosylmethionine synthetase expressed in recombinant Pichia pastoris (2008), World J. Microbiol. Biotechnol., 24, 789-796.
Organisms: Saccharomyces cerevisiae
Substrates and products: ATP + L-methionine + H2O -> phosphate + diphosphate + S-adenosyl-L-methionine
Metals and ions: K+ (slight activation); Mg2+ (up to 20% activation); Mn2+ (slight activiation)
Inhibitors (-): Ag+; Cu2+; EDTA
KM: 0.12 mM for L-methionine (pH 8.0, 37°C); 0.33 mM for ATP (pH 8.0, 37°C)
Specific activity: 0.94 µmol/min/mg (pH 8.0, 37°C)
Subunits: x * 43600, ESI-MS
Molecular weight: 43600 Da (x * 43600, ESI-MS)
pH optimum: 8.5
pH range: 7-10 (more than 60% of maximum activity within)
Temperature optimum: 35 °C
Temperature range: 50 °C (50% of maximum activity)
pI: 4.7 (isoelectric focusing)
pH stability: 5 (easily inactivated below); 7-9
Thermal stability: 45 °C (stable up to)
Cloning: expression in Escherichia coli
Purification: recombinant protein

Garrido, F.; Taylor, J.C.; Alfonso, C.; Markham, G.D.; Pajares, M.A. Structural basis for the stability of a thermophilic methionine adenosyltransferase against guanidinium chloride (2010), Amino Acids, 42, 361-373.
Organisms: Methanocaldococcus jannaschii, Methanocaldococcus jannaschii DSM 2661
Protein: mat (Q58605) [Methanocaldococcus jannaschii, Methanocaldococcus jannaschii DSM 2661]
Variants: W387F the mutant is active and dimeric, and shows no dramatic alterations in its affinity for the substrates or far-UV CD spectra due to mutations. Unfolding of the wild-type enzyme in guanidinium chloride is a three-state process in which a dimeric intermediate can be identified. The mutant enzyme exhibits two inactivation transitions in guanidinium chloride [Methanocaldococcus jannaschii]; W387F/Y120W the mutant is active and dimeric, and shows no dramatic alterations in its affinity for the substrates or far-UV CD spectra due to mutations. Lower resistance to guanidinium chloride than the wild type enzyme [Methanocaldococcus jannaschii]; W387F/Y170W the mutant is active and dimeric, and shows no dramatic alterations in its affinity for the substrates or far-UV CD spectra due to mutations. Lower resistance to guanidinium chloride than the wild type enzyme [Methanocaldococcus jannaschii]; W387F/Y226W the mutant is active and dimeric, and shows no dramatic alterations in its affinity for the substrates or far-UV CD spectra due to mutations. Lower resistance to guanidinium chloride than the wild type enzyme [Methanocaldococcus jannaschii]; W387F/Y233W the mutant is active and dimeric, and shows no dramatic alterations in its affinity for the substrates or far-UV CD spectra due to mutations. Lower resistance to guanidinium chloride than the wild type enzyme [Methanocaldococcus jannaschii]; W387F/Y255W the mutant is active and dimeric, and shows no dramatic alterations in its affinity for the substrates or far-UV CD spectra due to mutations. Lower resistance to guanidinium chloride than the wild type enzyme [Methanocaldococcus jannaschii]; W387F/Y267W the mutant is active and dimeric, and shows no dramatic alterations in its affinity for the substrates or far-UV CD spectra due to mutations. Lower resistance to guanidinium chloride than the wild type enzyme [Methanocaldococcus jannaschii]; W387F/Y273W the mutant is active and dimeric, and shows no dramatic alterations in its affinity for the substrates or far-UV CD spectra due to mutations. Unfolding of the wild-type enzyme in guanidinium chloride is a three-state process in which a dimeric intermediate can be identified. The mutant enzyme exhibits two inactivation transitions in guanidinium chloride. Lower resistance to guanidinium chloride than the wild type enzyme [Methanocaldococcus jannaschii]; W387F/Y323W the mutant is active and dimeric, and shows no dramatic alterations in its affinity for the substrates or far-UV CD spectra due to mutations. Unfolding of the wild-type enzyme in guanidinium chloride is a three-state process in which a dimeric intermediate can be identified. The mutant enzyme shows a delayed first transition [Methanocaldococcus jannaschii]; W387F/Y344W the mutant is active and dimeric, and shows no dramatic alterations in its affinity for the substrates or far-UV CD spectra due to mutations. Unfolding of the wild-type enzyme in guanidinium chloride is a three-state process in which a dimeric intermediate can be identified. The mutant enzyme shows a single inactivation transition [Methanocaldococcus jannaschii]; W387F/Y371W the mutant is active and dimeric, and shows no dramatic alterations in its affinity for the substrates or far-UV CD spectra due to mutations. Unfolding of the wild-type enzyme in guanidinium chloride is a three-state process in which a dimeric intermediate can be identified. The mutant enzyme shows a delayed first transition [Methanocaldococcus jannaschii]; W387F/Y49W the mutant is active and dimeric, and shows no dramatic alterations in its affinity for the substrates or far-UV CD spectra due to mutations. Unfolding of the wild-type enzyme in guanidinium chloride is a three-state process in which a dimeric intermediate can be identified. The mutant enzyme shows a single inactivation transition [Methanocaldococcus jannaschii]; W387F/Y72W the mutant is active and dimeric, and shows no dramatic alterations in its affinity for the substrates or far-UV CD spectra due to mutations. Unfolding of the wild-type enzyme and mutant enzyme W387F/Y72W in guanidinium chloride is a three-state process. Lower resistance to guanidinium chloride than the wild type enzyme [Methanocaldococcus jannaschii]
Variants: W387F/Y85W the mutant is active and dimeric, and shows no dramatic alterations in its affinity for the substrates or far-UV CD spectra due to mutations. Unfolding of the wild-type enzyme in guanidinium chloride is a three-state process in which a dimeric intermediate can be identified. The mutant enzyme exhibits two inactivation transitions in guanidinium chloride [Methanocaldococcus jannaschii]
Subunits: dimer 2 * 44000 [Methanocaldococcus jannaschii]
Molecular weight: 44000 2 * 44000 [Methanocaldococcus jannaschii]
Cloning: expression in Escherichia coli [Methanocaldococcus jannaschii]
Names used: Mj-MAT [Methanocaldococcus jannaschii]
Organic Solvent Stability: guanidine-HCl the enzyme is fully and irreversibly unfolded in the presence of guanidinium chloride. Unfolding of this dimeric protein is a three-state process in which a dimeric intermediate can be identified. The less stable secondary structural elements of the protein are the C-terminal ends of beta-strands E2 and E6 [Methanocaldococcus jannaschii]